Organism: Homo sapiens

Regulation collected from pathway and interaction resources:
1. ARAF (Serine/threonine-protein kinase A-Raf) acts on [this gene product] [HPRD, PhosphoPoint, SPIKE; PMID 12620389, 16189514]
2. MYC (Myc proto-oncogene protein) activates [this gene product] [SPIKE; PMID 17093053]
3. AR (Androgen receptor) regulates transcription of [this gene product] [HTRIdb; PMID 20610535]
4. HIF1A (Hypoxia-inducible factor 1-alpha) induces transcription of [this gene product] [TRRUST, DoRothEA confidence D; PMID 19934275]
5. KLF4 (Krueppel-like factor 4) induces transcription of [this gene product] [GOA; PMID 22430140]
6. MYC (Myc proto-oncogene protein) induces transcription of [this gene product] [ReMap, TRRUST, DoRothEA confidence A; PMID 19934275]
7. NR1I2 (Nuclear receptor subfamily 1 group I member 2) induces transcription of [this gene product] [HTRI, HTRIdb, DoRothEA confidence D; PMID 19129222]
8. SP4 (Transcription factor Sp4) induces transcription of [this gene product] [TRRUST, DoRothEA confidence D; PMID 19934275]
9. hsa-miR-1291 targets the mRNA of [this gene product] [miRTarBase; PMID 33051382]
10. Small molecules without a cited paper, each acts on [this gene product]: 36314, 3657 [CancerDrugsDB]
11. Binding partners, no direction known: AKTIP [HPRD, SPIKE; PMID 16169070]; ASCC2 [HPRD, SPIKE; PMID 16169070]; [this gene product] [HPRD, IntAct; PMID 16189514, 21988832, 25416956]; HEBP1 [KEGG]; KLF2 [KEGG]; NFE2L2 [KEGG]

Intercellular roles and location: intracellular

Target: ASS1
Identifier: P00966
Protein name: Argininosuccinate synthase